Organism: Helicobacter acinonychis (strain Sheeba)

Member: Elongation factor P, gene efp (Hac_0358), UniProt Q17YT0
  Location: Cytoplasm
  Function: Involved in peptide bond synthesis. Stimulates efficient translation and peptide-bond synthesis on native or reconstituted 70S ribosomes in vitro. Probably functions indirectly by altering the affinity of the ribosome for aminoacyl-tRNA, thus increasing their reactivity as acceptors for peptidyl transferase.
  Evidence for the pathway: by sequence model

Pathway: polypeptide chain elongation (protein biosynthesis) in Helicobacter acinonychis (strain Sheeba).
